Reaction: 12-hydroxyjasmonoyl-L-amino acid,[reduced NADPH---hemoprotein reductase]:oxygen oxidoreductase (12-hydroxylating)
KEGG reaction R11807

[Equation]
12-Hydroxyjasmonoyl-L-amino acid + 2 [Reduced NADPH---hemoprotein reductase] + 2 Oxygen <=> 12-Hydroxy-12-oxojasmonoyl-L-amino acid + 2 [Oxidized NADPH---hemoprotein reductase] + 3 H2O

[Compounds]
- H2O (C00001, H2O)
- Oxygen (C00007, O2)
- [Reduced NADPH---hemoprotein reductase] (C03024)
- [Oxidized NADPH---hemoprotein reductase] (C03161)
- 12-Hydroxyjasmonoyl-L-amino acid (C21696, C14H20NO5R)
- 12-Hydroxy-12-oxojasmonoyl-L-amino acid (C21697, C14H18NO6R)

[Substrate-product pairs]
- 12-Hydroxyjasmonoyl-L-amino acid / 12-Hydroxy-12-oxojasmonoyl-L-amino acid (RC00651)

[Enzymes]
- 12-hydroxyjasmonoyl-L-amino acid 12-hydroxylase (EC 1.14.14.49)

[Comment]
- two-step reaction (see R11808+R11809)

[Cross-references]
- RHEA: 55059
